Regulated entity: ATG9A
Type: protein
Organism: Homo sapiens
Identifier: Q7Z3C6
Protein name: Autophagy-related protein 9A

Curated causal relations that act on it:
AMPK (complex: PRKAB2, PRKAG1, PRKAA2, PRKAA1, PRKAG3, PRKAG2, PRKAB1) up-regulates the activity of ATG9A by phosphorylation at Ser761 (QSIPRSAsYPCAAPR).
  Evidence (PMID 25266655; Homo sapiens): Our data suggest that the localization of mammalian Atg9A to autophagosomes requires phosphorylation on the C terminus of Atg9A at S761, which creates a 14-3-3ζ docking site. Under basal conditions, this phosphorylation is maintained at a low level and is dependent on both ULK1 and AMPK.

SRC (Proto-oncogene tyrosine-protein kinase Src) up-regulates the activity of ATG9A by phosphorylation at Tyr8 (MAQFDTEyQRLEASY).
  Evidence (PMID 27934868; Homo sapiens): Src phosphorylates mATG9 at Tyr8 to maintain its endocytic and constitutive trafficking in unstressed conditions. In response to starvation, phosphorylation of mATG9 at Tyr8 by Src and at Ser14 by ULK1 functionally cooperate to promote interactions between mATG9 and the AP1/2 complex, leading to redistribution of mATG9 from the plasma membrane and juxta-nuclear region to the peripheral pool for autophagy initiation.

ULK1 (Serine/threonine-protein kinase ULK1) up-regulates the activity of ATG9A by phosphorylation at Ser761 (QSIPRSAsYPCAAPR), Ser14 (EYQRLEAsYSDSPPG).
  Evidence (PMID 25266655; Homo sapiens): Our data suggest that the localization of mammalian Atg9A to autophagosomes requires phosphorylation on the C terminus of Atg9A at S761, which creates a 14-3-3ζ docking site. Under basal conditions, this phosphorylation is maintained at a low level and is dependent on both ULK1 and AMPK.
  Evidence (PMID 27934868; Homo sapiens): Src phosphorylates mATG9 at Tyr8 to maintain its endocytic and constitutive trafficking in unstressed conditions. In response to starvation, phosphorylation of mATG9 at Tyr8 by Src and at Ser14 by ULK1 functionally cooperate to promote interactions between mATG9 and the AP1/2 complex, leading to redistribution of mATG9 from the plasma membrane and juxta-nuclear region to the peripheral pool for autophagy initiation.